Organism: Escherichia coli K-12 MG1655
Location: Cell inner membrane; Multi-pass membrane protein
General function: Involved in transmembrane transport
Specific function: Involved in the efflux of sugars. The physiological role may be the reduction of the intracellular concentration of toxic sugars or sugar metabolites

## Gene Ontology
Process: establishment of localization; transmembrane transport; transport

## References
PMID 11258796, PMID 11206551

Protein: Probable sugar efflux transporter (sotB, Z2173, UniProt P58529)